Type: protein
Organism: Homo sapiens

Targets:
1. [this protein] up-regulates the activity of RIF1 by binding. PMID 23333305
2. [this protein] acts, with unknown effect, on H4C1 by binding. PMID 17190600

Regulator: TP53BP1
Identifier: Q12888
Protein name: TP53-binding protein 1